MNXR162115: Phospholipase D (16:1(9Z)/20:4(5Z,8Z,11Z,14Z)) (phosphatidylcholine)

Reaction: 1-9-hexadecenoyl-2-5,8,11,14-eicosatetraenoyl-sn-glycerol-3-phosphate + choline = Phosphatidylcholine(16:1(9Z)/20:4(5Z,8Z,11Z,14Z)) + H2O
Not balanced or not checked.

The same reaction in each source database:
- BiGG PLDPC_HDE_ARA_c (Phospholipase D (16:1(9Z)/20:4(5Z,8Z,11Z,14Z)) (phosphatidylcholine)): Choline C5H14NO + H+ + 1-9-hexadecenoyl-2-5,8,11,14-eicosatetraenoyl-sn-glycerol-3-phosphate = H2O H2O + Phosphatidylcholine(16:1(9Z)/20:4(5Z,8Z,11Z,14Z))
